Pathway: glycine biosynthesis
Organism: Saccharomyces cerevisiae (strain ATCC 204508 / S288c) (Baker's yeast)

Class: Amino-acid biosynthesis

Sub-pathway: glycine from L-allo-threonine
Step 1 of 1: Low specificity L-threonine aldolase, gene GLY1 (YEL046C), UniProt P37303, EC 4.1.2.48
  L-threonine = acetaldehyde + glycine [RHEA:19625] PMID:9151955
  L-allo-threonine = acetaldehyde + glycine [RHEA:26209] PMID:9151955
  Cofactors: pyridoxal 5'-phosphate
  Function: Catalyzes the cleavage of L-allo-threonine and L-threonine to glycine and acetaldehyde.

Sub-pathway: glycine from glyoxylate
Step 1 of 1: Alanine--glyoxylate aminotransferase 1, gene AGX1 (YFL030W), UniProt P43567, EC 2.6.1.44
  glyoxylate + L-alanine = glycine + pyruvate [RHEA:24248] PMID:16226833
  Cofactors: pyridoxal 5'-phosphate
  Function: Has alanine:glyoxylate aminotransferase activity.
